Upregulation of myocellular DGAT1 augments triglyceride synthesis in skeletal muscle and protects against fat-induced insulin resistance
Upregulation of myocellular DGAT1 augments triglyceride synthesis in skeletal muscle and protects against fat-induced insulin resistance. Li Liu, et al. J Clin Invest. 2007 Jun 1;117(6):1679-1689. PMC1866250, F7

This model assumes that excessive accumulation of certain intramyocellular FA-derived lipid metabolites is lipotoxic and is a cause for muscle insulin resistance. In this model, both the terminal catabolic pathway (CAT) of FA oxidation and the anabolic pathway (ANA) of TG synthesis are viewed as beneficial in removing potentially lipotoxic FA derivatives from myocytes. In obesity, the primary driving force for increased myocellular TG levels is FA overload of myocytes. Because of the increased intracellular FA substrates, not only are TG levels increased, but levels of lipotoxic FA derivatives are also increased, leading to muscle insulin resistance. Exercise upregulates DGAT1, which increases the TG synthesis capacity. This also increases TG formation but reduces FA substrate levels, resulting in decreased formation of lipotoxic FA derivatives. Thus, upregulation of myocellular DGAT1 is protective against FA-induced insulin resistance.

Automatic matches of the figure's words to Homo sapiens gene names (unchecked): TG, CAT, DGAT1
